EC 1.1 (BRENDA)
MetaCyc pathways: 2,4-xylenol degradation to protocatechuate; Amaryllidacea alkaloids biosynthesis; allopregnanolone biosynthesis; arginomycin biosynthesis; beta-carboline biosynthesis; blasticidin S biosynthesis; brassinolide biosynthesis I; brassinolide biosynthesis II; bupropion degradation; hypoglycin biosynthesis; indole glucosinolate activation (herbivore attack); indole-3-acetate degradation II; mycolate biosynthesis; nicotine degradation IV; nicotine degradation V
KEGG pathways: Aminobenzoate degradation; Chloroalkane and chloroalkene degradation; Limonene and pinene degradation; Microbial metabolism in diverse environments; Naphthalene degradation; Polycyclic aromatic hydrocarbon degradation